PRPSAP1 (Homo sapiens): relations recorded in Comparative Toxicogenomics Database
This database curates links between chemicals and genes. Its gene-to-gene pairs are inferred by rule, often only because both genes are linked to the same chemical, so the cited papers may not show a direct effect.

PRPSAP1 has its expression controlled by FGF2 [PMID 37664457]; INS [PMID 28628672].
PRPSAP1 has its state changed by AQP7 [PMID 11972053, 32406909]; AQP9 [PMID 11972053, 19341753, 32406909]; AS3MT [PMID 28537708, 32406909]; CTSL [PMID 23968587, 32406909]; GSTO1 [PMID 16930657, 32406909]; PNP [PMID 12928150, 19248796, 32406909]; SLCO1B1 [PMID 16479312, 32406909].
PRPSAP1 is affected by 2,2',4,4'-Tetrabromodiphenyl ether [PMID 19095052]; 3-isobutyl-1-methyl-7H-xanthine [PMID 28628672]; N(alpha)-methyl-L-tryptophan [PMID 31054353]; Resveratrol [PMID 23557933]; acrolein [PMID 32699268]; aflatoxin B1 [PMID 22100608]; alpha-pinene [PMID 32699268]; arsenite(3-) [PMID 32406909]; benzo[a]pyrene [PMID 27901495]; bisphenol A [PMID 33376534]; bisphenol F [PMID 28628672]; cadmium dichloride [PMID 24527689]; caffeine [PMID 35688186]; carbamazepine [PMID 25979313]; copper(II) sulfate [PMID 19549813]; coumarin [PMID 35688186]; cyclosporin A [PMID 25562108, 27989131]; dexamethasone [PMID 28628672]; gallic acid [PMID 34408198]; hydrogen peroxide [PMID 20044591]; indometacin [PMID 28628672]; ivermectin [PMID 32959892]; leflunomide [PMID 28988120]; methylmercury chloride [PMID 28001369]; methylparaben [PMID 31745603].
PRPSAP1 is affected by nickel atom [PMID 25583101]; ozone [PMID 32699268]; paracetamol [PMID 22230336]; sunitinib [PMID 31533062]; tetrahydropalmatine [PMID 20109541]; valproic acid [PMID 23179753, 25979313]; volatile organic compound [PMID 32699268]; vorinostat [PMID 27188386].
PRPSAP1 is in a complex with G3BP1.